PI3K signaling
KEGG network variation map nt06415, Homo sapiens
Category: 

Members:
RELN-VLDLR-PI3K signaling pathway (N00963): RELN -> VLDLR == DAB1 -> PI3K -> PIP3 -> AKT -| (TSC1+TSC2) -| RHEB -> MTOR -> S6K
DAB1-overexpression to RELN-VLDLR-PI3K signaling pathway (N00964): RELN -> VLDLR == DAB1* -> PI3K -> PIP3 -> AKT
NRG-ERBB4-PI3K signaling pathway (N01163): NRG -> ERBB4 -> PI3K -> PIP3 -> AKT
Mutation-inactivated ERBB4 to NRG-ERBB4-PI3K signaling pathway (N01164): NRG // ERBB4*
PRNP-PI3K-NOX2 signaling pathway (N01204): PRNP -> CAV -> FYN -> PI3K -> PRKCD -> NOX2 -> ERK -> CREB => EGR1
Scrapie conformation PrPSc to PRNP-PI3K-NOX2 signaling pathway (N01205): PRNP* -> CAV -> FYN -> PI3K -> PRKCD -> NOX2 -> ROS

Diseases:
Amyotrophic lateral sclerosis (ALS) (H00058)
Spinocerebellar ataxia (SCA) (H00063)
Prion disease (PrD) (H00061)
